Protein lipoylation via endogenous pathway in Pseudomonas fluorescens (strain ATCC BAA-477 / NRRL B-23932 / Pf-5)

Class: Protein modification

Sub-pathway: protein N(6)-(lipoyl)lysine from octanoyl-[acyl-carrier-protein]
Step 1 of 2: Octanoyltransferase, gene lipB (PFL_5446), UniProt Q4K5G9, EC 2.3.1.181
  octanoyl-[ACP] + L-lysyl-[protein] = N(6)-octanoyl-L-lysyl-[protein] + holo-[ACP] + H(+) [RHEA:17665]
  Location: Cytoplasm
  Function: Catalyzes the transfer of endogenously produced octanoic acid from octanoyl-acyl-carrier-protein onto the lipoyl domains of lipoate-dependent enzymes. Lipoyl-ACP can also act as a substrate although octanoyl-ACP is likely to be the physiological substrate.
  Evidence for the pathway: by sequence model
